Organism: Dictyostelium discoideum
Source: Gene Ontology annotations (dictyBase)

Activated targets (1):
- pkgB (P28178), SGK family protein kinase: target of protein kinase activator activity, direct assay, during or as part of cellular response to cAMP, PMID 20075071

Protein: pdkB
Regulator gene: DDB_G0284489, PDK1 family protein kinase
